Organism: Rattus norvegicus
Source: iPTMnet
Note: the organism is that of the substrates

Substrates (phosphorylation sites) (2):
- Eif4ebp1 (eukaryotic translation initiation factor 4E binding protein 1): S64 (UniProt); PMID 7939721
- Eif2b5 (eukaryotic translation initiation factor 2B subunit epsilon): S539 (UniProt); PMID 11311121

Enzyme: DYRK2
